Pathway figure: Phospholipase D, a Novel Therapeutic Target Contributes to the Pathogenesis of Neurodegenerative and Neuroimmune Diseases
Paper: Phospholipase D, a Novel Therapeutic Target Contributes to the Pathogenesis of Neurodegenerative and Neuroimmune Diseases. Weiwei Zhang, et al. Anal Cell Pathol (Amst). 2024;2024(NA). PMC10940030, F4
Candidate Homo sapiens genes, from OCR of the figure and alias matching: FYN, SYK, GAB2, ARF1, RHO, MTOR, SKI

Caption: Phospholipase D signaling pathway
